iDPM21RW: Model of Dolosigranulum pigrum 83VPs KB5 (BioModels MODEL2012220003): Valine, leucine and isoleucine biosynthesis - Dolosigranulum pigrum
Organism: Dolosigranulum pigrum
4 reactions and 1 gene.

- 2-Oxoglutarate + L-Isoleucine ⇌ (S)-3-Methyl-2-oxopentanoate + L-Glutamate in the cytosol. Isoleucine transaminase (EC 2.6.1.42), encoded by WP_143333687.1. Rhea 24804, 24802; KEGG R02199; MetaNetX MNXR96228.
- 2-Oxoglutarate + L-Leucine ⇌ 4-Methyl-2-oxopentanoate + L-Glutamate in the cytosol. Leucine transaminase (EC 2.6.1.42, 2.6.1.67, 2.6.1.6), encoded by WP_143333687.1. Rhea 18321, 18324; KEGG R01090; MetaNetX MNXR96229.
- 2-Oxoglutarate + L-Valine ⇌ 3-Methyl-2-oxobutanoate + L-Glutamate in the cytosol. Valine transaminase (EC 2.6.1.42, 2.6.1.6), encoded by WP_143333687.1. Rhea 24815, 24816; KEGG R01214; MetaNetX MNXR96230.
- L-Threonine → 2-Oxobutanoate + Ammonium in the cytosol. L-threonine deaminase (EC 4.3.1.19), no gene assigned. Rhea 22111, 22110; KEGG R00996; MetaNetX MNXR104714.